One subsystem of Published model iPP668, a genome-scale metabolic model of an organism that the file does not name: 5 reactions.
The model file names no subsystems; reactions are grouped by the subsystem or pathway that their identifiers have in BiGG, VMH, KEGG or MetaCyc, so a group may be only a fragment of its pathway.

1. Dolichol kinase, EC 2.7.1.108
   ctp + dolichol → cdp + dolp + h  (cytoplasm)

2. Dolichyl phosphate D mannosyltransferase
   dolp [cytoplasm] + gdpmann [cytoplasm] → dolmanp [endoplasmic reticulum] + gdp [cytoplasm]

3. Dolichyl phosphate mannose  protein mannosyltransferase  endoplasmic reticular
   dolmanp → dolp + h + mannan  (endoplasmic reticulum)

4. Glycolipid 1 2 alpha D mannosyltransferase  Golgi apparatus, EC 2.4.1.131
   gdpmann + m2macchitppdol → gdp + h + m3macchitppdol  (Golgi)

5. Glycolipid 1 2 alpha D mannosyltransferase  Golgi apparatus, EC 2.4.1.131
   gdpmann + m3macchitppdol → gdp + h + m4macchitppdol  (Golgi)

Subsystem: Glycoprotein Metabolism